Organism: Francisella tularensis subsp. tularensis (strain SCHU S4 / Schu 4)

Member: N-acetylmuramic acid 6-phosphate etherase, gene murQ (FTT_1494c), UniProt Q5NEW3, EC 4.2.1.126
  N-acetyl-D-muramate 6-phosphate + H2O = N-acetyl-D-glucosamine 6-phosphate + (R)-lactate [RHEA:26410]
  Evidence for the pathway: by sequence model

Pathway: N-acetylmuramate degradation (amino-sugar metabolism) in Francisella tularensis subsp. tularensis (strain SCHU S4 / Schu 4).
